Cell Envelope Biosynthesis in Staphylococcus aureus subsp. aureus N315
Subsystem of iSB619, a genome-scale metabolic model of Staphylococcus aureus subsp. aureus N315. It holds 12 reactions and 10 genes.

1. Diaminopimelate epimerase (DAPE), EC 5.1.1.7
   LL-2,6-Diaminoheptanedioate ⇌ Meso-2,6-Diaminoheptanedioate  (cytosol)
   Rhea 15396, 15395; KEGG R02735; MetaNetX MNXR97143

2. ADP-D-glycero-D-manno-heptose epimerase (AGMHE), EC 5.1.3.20
   ADP-D-glycero-D-manno-heptose → ADP-L-glycero-D-manno-heptose  (cytosol)
   Genes: SA_RS00780
   Rhea 17579, 17578; KEGG R05176; MetaNetX MNXR95551

3. Glycogen synthase (ADPGlc) (GLCS1), EC 2.4.1.21
   ADPglucose → ADP + Glycogen + H+  (cytosol)
   Genes: SA_RS07310
   MetaNetX MNXR100223

4. Phosphatidate phosphatase (PAPA_SA)
   H2O + 0.02 Phosphatidate (Saureus) → 0.02 1,2-Daicylglycerol (Saureus) + Phosphate  (cytosol)
   MetaNetX MNXR143265

5. Malonyl-ACP decarboxylase (MACPD), EC 4.1.1.87
   H+ + Malonyl-[acyl-carrier protein] → Acetyl-ACP + CO2  (cytosol)
   Genes: SA_RS04785
   KEGG R09482; MetaNetX MNXR101327

6. Acetyl-CoA ACP transacylase (ACOATA), EC 2.3.1.180, 2.3.1.85, 2.3.1.86, 2.3.1.179, 2.3.1.-, 2.3.1.38, 2.3.1.41
   Acyl carrier protein + Acetyl-CoA ⇌ Acetyl-ACP + CoA  (cytosol)
   Genes: SA_RS04780
   KEGG R01624; MetaNetX MNXR95376

7. Beta-ketoacyl-ACP synthase (KAS14), EC 2.3.1.180, 2.3.1.85, 2.3.1.86, 2.3.1.179, 2.3.1.-, 2.3.1.41
   Acetyl-ACP + H+ + Malonyl-[acyl-carrier protein] → Acyl carrier protein + Acetoacetyl-ACP + CO2  (cytosol)
   Genes: SA_RS04780 and SA_RS04785
   KEGG R04355; MetaNetX MNXR100912

8. Phosphoglucosamine mutase (PGAMT), EC 5.4.2.10
   D-Glucosamine 1-phosphate ⇌ D-Glucosamine 6-phosphate  (cytosol)
   Genes: SA_RS11275
   Rhea 23427, 23425; KEGG R02060; MetaNetX MNXR102526

9. UDP-N-acetylglucosamine-N-acetylmuramyl-(pentapeptide)pyrophosphoryl-undecaprenol N-acetylglucosamine transferase (UAGPT3), EC 2.4.1.227
   UDP-N-acetyl-D-glucosamine + Undecaprenyl-diphospho-N-acetylmuramoyl-L-alanyl-D-glutamyl-meso-2,6-diaminopimeloyl-D-alanyl-D-alanine → H+ + Undecaprenyl-diphospho-N-acetylmuramoyl-(N-acetylglucosamine)-L-ala-D-glu-meso-2,6-diaminopimeloyl-D-ala-D-ala + UDP  (cytosol)
   Genes: SA_RS07095
   Rhea 31228, 31227; KEGG R05032, R06174; MetaNetX MNXR139325

10. UDP-N-acetylenolpyruvoylglucosamine reductase (UAPGR), EC 1.3.1.98
   H+ + NADPH + UDP-N-acetyl-3-O-(1-carboxyvinyl)-D-glucosamine → NADP+ + UDP-N-acetylmuramate  (cytosol)
   Genes: murB
   Rhea 12251, 12250; KEGG R03192; MetaNetX MNXR141027

11. Beta-ketoacyl-ACP synthase (2) (KAS15), EC 2.3.1.180
   Acetyl-CoA + H+ + Malonyl-[acyl-carrier protein] → Acetoacetyl-ACP + CO2 + CoA  (cytosol)
   Genes: SA_RS04780 and SA_RS04785
   KEGG R10707; MetaNetX MNXR100913

12. 3-hydroxy-myristoyl-ACP synthesis (KAS16)
   Dodecanoyl-ACP (n-C12:0ACP) + 2 H+ + Malonyl-[acyl-carrier protein] + NADPH → (R)-3-Hydroxytetradecanoyl-[acyl-carrier protein] + Acyl carrier protein + CO2 + NADP+  (cytosol)
   Genes: (SA_RS12975 or SA_RS00770 or SA_RS06085) and (SA_RS04780 and SA_RS04785)
   MetaNetX MNXR100914